Relations of Homo sapiens formyl-5-hydroxykynurenamine in Recon X, through Pathway Commons
These relations were computed from reaction records, so a cited paper may support only one of the underlying steps.

formyl-5-hydroxykynurenamine is produced from serotonin(1+) [PMID 1061163].